dpm1 (ZFIN:ZDB-GENE-040801-115)
Organism: Danio rerio
Type: Gene Ontology causal activity model

Annotated activities:
- dpm1 acts causally upstream of or within muscle structure development [mutant phenotype: PMID 27291147]